TRAPPC9: pathway-derived functional interactions
Reactome functional interaction network. Organism: Homo sapiens.

- TRAPPC9 acts on [catalysis, same complex, shared input] RAB1A.
- TRAPPC9 acts on [catalysis] CHM, CHML, GDI1, GDI2.
- TRAPPC9 is acted on by [catalysis] CSNK1D.
- TRAPPC9 is functionally linked, without direction, to [same complex, shared input] AREG, CD59, CNIH1, CNIH2, CNIH3, COL7A1, CTSC, CTSZ, F5, F8, FOLR1, GOLGA2, GORASP1, GOSR2, GRIA1, LMAN1, MCFD2, SEC13, SEC22B, SEC23A, SEC23IP, SEC24A, SEC24B, SEC24C, SEC24D, SEC31A, SERPINA1, STX5, TGFA, TMED10, TMED2, USO1.
- TRAPPC9 is functionally linked, without direction, to [same complex] TRAPPC1, TRAPPC10, TRAPPC11, TRAPPC12, TRAPPC13, TRAPPC2B, TRAPPC2L, TRAPPC3, TRAPPC4, TRAPPC5, TRAPPC6A, TRAPPC6B, TRAPPC8.